# C5a peptidase
EC 3.4.21.110
Class: Hydrolases > Acting on peptide bonds (peptidases) > Serine endopeptidases
Also called: streptococcal C5a peptidase; ScpA; ScpB; SCPA

## Reaction
- The primary cleavage site is at His67!Lys68 in human C5a with a minor secondary cleavage site at Ala58!Ser59

## Comment
- This enzyme is a surface-associated subtilisin-like serine peptidase with very specific substrate specificity. Virulent strains of streptococci, including Streptococcus pyogenes, can evade human detection and phagocytosis by destroying the complement chemotaxin C5a. Cleavage of human C5a by this enzyme reduces the ability of C5a to bind receptors on the surface of polymorphonuclear neutrophil leukocytes (PMNLs) and thereby abolishes its chemotactic properties [1,4]. Belongs in peptidase family S8A.

## Orthologs
- C5a peptidase (C5AP, scpA, K08652)

## History
- EC 3.4.21.110 created 2006

## References
- Wexler DE et al. Mechanism of action of the group A streptococcal C5a inactivator. Proc Natl Acad Sci U S A 82:8144-8 (1985) PMID:3906656
- Bohnsack JF et al. Group B streptococci inactivate complement component C5a by enzymic cleavage at the C-terminus. Biochem J 273 ( Pt 3):635-40 (1991) PMID:1996961
- Cleary PP et al. Streptococcal C5a peptidase is a highly specific endopeptidase. Infect Immun 60:5219-23 (1992) PMID:1452354
- Anderson ET et al. Processing, stability, and kinetic parameters of C5a peptidase from Streptococcus pyogenes. Eur J Biochem 269:4839-51 (2002) PMID:12354115
- Stafslien DK and Cleary PP. Characterization of the streptococcal C5a peptidase using a C5a-green fluorescent protein fusion protein substrate. J Bacteriol 182:3254-8 (2000) PMID:10809707
- Terao Y et al. Multifunctional glyceraldehyde-3-phosphate dehydrogenase of Streptococcus pyogenes is essential for evasion from neutrophils. J Biol Chem 281:14215-23 (2006) PMID:16565520
